MNXR118324: sesamin hydroxylase

Reaction: sesaminol (MNXM114425) + Acceptor (MNXM8975) + H2O (WATER) = a reduced two electron carrier (MNXM36) + (+)-sesamin (MNXM725948) + O2 (MNXM735438)
Not balanced or not checked.
Compounds:
- sesaminol (MNXM114425; chebi:145778), C20H18O7, charge 0, SMILES OC1=CC2=C(C=C1[C@H]1OC[C@H]3[C@@H]1CO[C@@H]3C1=CC3=C(C=C1)OCO3)OCO2
- Acceptor (MNXM8975; keggC:C00028)
- H2O (WATER; mnx:WATER), H2O, charge 0, SMILES [H]O[H]
- a reduced two electron carrier (MNXM36; metacycM:Donor-H2), H4*, charge 0, SMILES [H][*]([H])([H])[H]
- (+)-sesamin (MNXM725948; chebi:66470), C20H18O6, charge 0, SMILES C1=CC2=C(C=C1[C@H]1OC[C@H]3[C@@H]1CO[C@@H]3C1=CC3=C(C=C1)OCO3)OCO2
- O2 (MNXM735438; chebi:15379), O2, charge 0, SMILES O=O
EC numbers: 1

The same reaction in each source database:
- MetaCyc RXN-13817 (sesamin hydroxylase): (+)-sesamin + dioxygen + a reduced two electron carrier => (+)-sesaminol + H2O + an oxidized electron carrier
- ModelSEED rxn44565 (sesamin hydroxylase): O2 + (+)-sesamin + Donor-H2 = H2O + Acceptor + (+)-sesaminol
